Protoporphyrin-IX biosynthesis in Methanobrevibacter smithii (strain ATCC 35061 / DSM 861 / OCM 144 / PS)

Class: Porphyrin-containing compound metabolism

Sub-pathway: 5-aminolevulinate from L-glutamyl-tRNA(Glu)
Step 1 of 2: Glutamyl-tRNA reductase, gene hemA (Msm_0967), UniProt A5ULU4, EC 1.2.1.70
  (S)-4-amino-5-oxopentanoate + tRNA(Glu) + NADP(+) = L-glutamyl-tRNA(Glu) + NADPH + H(+) [RHEA:12344]
  Function: Catalyzes the NADPH-dependent reduction of glutamyl-tRNA(Glu) to glutamate 1-semialdehyde (GSA).
  Evidence for the pathway: by sequence model
Step 2 of 2: Glutamate-1-semialdehyde 2,1-aminomutase, gene hemL (Msm_1233), UniProt A5UML0, EC 5.4.3.8
  (S)-4-amino-5-oxopentanoate = 5-aminolevulinate [RHEA:14265]
  Cofactors: pyridoxal 5'-phosphate
  Location: Cytoplasm
  Evidence for the pathway: by sequence model
